Curated chemical-gene interactions, Comparative Toxicogenomics Database
Organism: Chlorocebus aethiops

The compound results in decreased expression of mRNA:
- THRA, THRB (PMID 20870570)

Compound: decabromobiphenyl ether (MeSH C010902)
